RNF39
Organism: Homo sapiens
Identifier: Q9H2S5
Protein name: RING finger protein 39

Regulation collected from pathway and interaction resources:
BIRC6+RPS27A complex activates RNF39 [SIGNOR; PMID 34199813]
BIRC6+UBA52 complex activates RNF39 [SIGNOR; PMID 34199813]
BIRC6+UBB complex activates RNF39 [SIGNOR; PMID 34199813]
BIRC6+UBC complex activates RNF39 [SIGNOR; PMID 34199813]
RPS27A+UBE2A complex activates RNF39 [SIGNOR; PMID 34199813]
RPS27A+UBE2B complex activates RNF39 [SIGNOR; PMID 34199813]
RPS27A+UBE2C complex activates RNF39 [SIGNOR; PMID 34199813]
RPS27A+UBE2D1 complex activates RNF39 [SIGNOR; PMID 34199813]
RPS27A+UBE2D2 complex activates RNF39 [SIGNOR; PMID 34199813]
RPS27A+UBE2D3 complex activates RNF39 [SIGNOR; PMID 34199813]
RPS27A+UBE2D4 complex activates RNF39 [SIGNOR; PMID 34199813]
RPS27A+UBE2E1 complex activates RNF39 [SIGNOR; PMID 34199813]
RPS27A+UBE2E2 complex activates RNF39 [SIGNOR; PMID 34199813]
RPS27A+UBE2E3 complex activates RNF39 [SIGNOR; PMID 34199813]
RPS27A+UBE2G1 complex activates RNF39 [SIGNOR; PMID 34199813]
RPS27A+UBE2G2 complex activates RNF39 [SIGNOR; PMID 34199813]
RPS27A+UBE2H complex activates RNF39 [SIGNOR; PMID 34199813]
RPS27A+UBE2I complex activates RNF39 [SIGNOR; PMID 34199813]
RPS27A+UBE2J1 complex activates RNF39 [SIGNOR; PMID 34199813]
RPS27A+UBE2J2 complex activates RNF39 [SIGNOR; PMID 34199813]
RPS27A+UBE2K complex activates RNF39 [SIGNOR; PMID 34199813]
RPS27A+UBE2L3 complex activates RNF39 [SIGNOR; PMID 34199813]
RPS27A+UBE2L5 complex activates RNF39 [SIGNOR; PMID 34199813]
RPS27A+UBE2L6 complex activates RNF39 [SIGNOR; PMID 34199813]
RPS27A+UBE2M complex activates RNF39 [SIGNOR; PMID 34199813]
RPS27A+UBE2N complex activates RNF39 [SIGNOR; PMID 34199813]
RPS27A+UBE2NL complex activates RNF39 [SIGNOR; PMID 34199813]
RPS27A+UBE2Q1 complex activates RNF39 [SIGNOR; PMID 34199813]
RPS27A+UBE2Q2 complex activates RNF39 [SIGNOR; PMID 34199813]
RPS27A+UBE2R2 complex activates RNF39 [SIGNOR; PMID 34199813]
RPS27A+UBE2S complex activates RNF39 [SIGNOR; PMID 34199813]
RPS27A+UBE2T complex activates RNF39 [SIGNOR; PMID 34199813]
RPS27A+UBE2U complex activates RNF39 [SIGNOR; PMID 34199813]
RPS27A+UBE2V1 complex activates RNF39 [SIGNOR; PMID 34199813]
RPS27A+UBE2V2 complex activates RNF39 [SIGNOR; PMID 34199813]
RPS27A+UBE2W complex activates RNF39 [SIGNOR; PMID 34199813]
RPS27A+UBE2Z complex activates RNF39 [SIGNOR; PMID 34199813]
UBA52+UBE2A complex activates RNF39 [SIGNOR; PMID 34199813]
UBA52+UBE2B complex activates RNF39 [SIGNOR; PMID 34199813]
UBA52+UBE2C complex activates RNF39 [SIGNOR; PMID 34199813]
UBA52+UBE2D1 complex activates RNF39 [SIGNOR; PMID 34199813]
UBA52+UBE2D2 complex activates RNF39 [SIGNOR; PMID 34199813]
UBA52+UBE2D3 complex activates RNF39 [SIGNOR; PMID 34199813]
UBA52+UBE2D4 complex activates RNF39 [SIGNOR; PMID 34199813]
UBA52+UBE2E1 complex activates RNF39 [SIGNOR; PMID 34199813]
UBA52+UBE2E2 complex activates RNF39 [SIGNOR; PMID 34199813]
UBA52+UBE2E3 complex activates RNF39 [SIGNOR; PMID 34199813]
UBA52+UBE2G1 complex activates RNF39 [SIGNOR; PMID 34199813]
UBA52+UBE2G2 complex activates RNF39 [SIGNOR; PMID 34199813]
UBA52+UBE2H complex activates RNF39 [SIGNOR; PMID 34199813]
UBA52+UBE2I complex activates RNF39 [SIGNOR; PMID 34199813]
UBA52+UBE2J1 complex activates RNF39 [SIGNOR; PMID 34199813]
UBA52+UBE2J2 complex activates RNF39 [SIGNOR; PMID 34199813]
UBA52+UBE2K complex activates RNF39 [SIGNOR; PMID 34199813]
UBA52+UBE2L3 complex activates RNF39 [SIGNOR; PMID 34199813]
UBA52+UBE2L5 complex activates RNF39 [SIGNOR; PMID 34199813]
UBA52+UBE2L6 complex activates RNF39 [SIGNOR; PMID 34199813]
UBA52+UBE2M complex activates RNF39 [SIGNOR; PMID 34199813]
UBA52+UBE2N complex activates RNF39 [SIGNOR; PMID 34199813]
UBA52+UBE2NL complex activates RNF39 [SIGNOR; PMID 34199813]
UBA52+UBE2Q1 complex activates RNF39 [SIGNOR; PMID 34199813]
UBA52+UBE2Q2 complex activates RNF39 [SIGNOR; PMID 34199813]
UBA52+UBE2R2 complex activates RNF39 [SIGNOR; PMID 34199813]
UBA52+UBE2S complex activates RNF39 [SIGNOR; PMID 34199813]
UBA52+UBE2T complex activates RNF39 [SIGNOR; PMID 34199813]
UBA52+UBE2U complex activates RNF39 [SIGNOR; PMID 34199813]
UBA52+UBE2V1 complex activates RNF39 [SIGNOR; PMID 34199813]
UBA52+UBE2V2 complex activates RNF39 [SIGNOR; PMID 34199813]
UBA52+UBE2W complex activates RNF39 [SIGNOR; PMID 34199813]
UBA52+UBE2Z complex activates RNF39 [SIGNOR; PMID 34199813]
UBB+UBE2A complex activates RNF39 [SIGNOR; PMID 34199813]
UBB+UBE2B complex activates RNF39 [SIGNOR; PMID 34199813]
UBB+UBE2C complex activates RNF39 [SIGNOR; PMID 34199813]
UBB+UBE2D1 complex activates RNF39 [SIGNOR; PMID 34199813]
UBB+UBE2D2 complex activates RNF39 [SIGNOR; PMID 34199813]
UBB+UBE2D3 complex activates RNF39 [SIGNOR; PMID 34199813]
UBB+UBE2D4 complex activates RNF39 [SIGNOR; PMID 34199813]
UBB+UBE2E1 complex activates RNF39 [SIGNOR; PMID 34199813]
UBB+UBE2E2 complex activates RNF39 [SIGNOR; PMID 34199813]
UBB+UBE2E3 complex activates RNF39 [SIGNOR; PMID 34199813]
UBB+UBE2G1 complex activates RNF39 [SIGNOR; PMID 34199813]
UBB+UBE2G2 complex activates RNF39 [SIGNOR; PMID 34199813]
UBB+UBE2H complex activates RNF39 [SIGNOR; PMID 34199813]
UBB+UBE2I complex activates RNF39 [SIGNOR; PMID 34199813]
UBB+UBE2J1 complex activates RNF39 [SIGNOR; PMID 34199813]
UBB+UBE2J2 complex activates RNF39 [SIGNOR; PMID 34199813]
UBB+UBE2K complex activates RNF39 [SIGNOR; PMID 34199813]
UBB+UBE2L3 complex activates RNF39 [SIGNOR; PMID 34199813]
UBB+UBE2L5 complex activates RNF39 [SIGNOR; PMID 34199813]
UBB+UBE2L6 complex activates RNF39 [SIGNOR; PMID 34199813]
UBB+UBE2M complex activates RNF39 [SIGNOR; PMID 34199813]
UBB+UBE2N complex activates RNF39 [SIGNOR; PMID 34199813]
UBB+UBE2NL complex activates RNF39 [SIGNOR; PMID 34199813]
UBB+UBE2Q1 complex activates RNF39 [SIGNOR; PMID 34199813]
UBB+UBE2Q2 complex activates RNF39 [SIGNOR; PMID 34199813]
UBB+UBE2R2 complex activates RNF39 [SIGNOR; PMID 34199813]
UBB+UBE2S complex activates RNF39 [SIGNOR; PMID 34199813]
UBB+UBE2T complex activates RNF39 [SIGNOR; PMID 34199813]
UBB+UBE2U complex activates RNF39 [SIGNOR; PMID 34199813]
UBB+UBE2V1 complex activates RNF39 [SIGNOR; PMID 34199813]
UBB+UBE2V2 complex activates RNF39 [SIGNOR; PMID 34199813]
UBB+UBE2W complex activates RNF39 [SIGNOR; PMID 34199813]
UBB+UBE2Z complex activates RNF39 [SIGNOR; PMID 34199813]
UBC+UBE2A complex activates RNF39 [SIGNOR; PMID 34199813]
UBC+UBE2B complex activates RNF39 [SIGNOR; PMID 34199813]
UBC+UBE2C complex activates RNF39 [SIGNOR; PMID 34199813]
UBC+UBE2D1 complex activates RNF39 [SIGNOR; PMID 34199813]
UBC+UBE2D2 complex activates RNF39 [SIGNOR; PMID 34199813]
UBC+UBE2D3 complex activates RNF39 [SIGNOR; PMID 34199813]
UBC+UBE2D4 complex activates RNF39 [SIGNOR; PMID 34199813]
UBC+UBE2E1 complex activates RNF39 [SIGNOR; PMID 34199813]
UBC+UBE2E2 complex activates RNF39 [SIGNOR; PMID 34199813]
UBC+UBE2E3 complex activates RNF39 [SIGNOR; PMID 34199813]
UBC+UBE2G1 complex activates RNF39 [SIGNOR; PMID 34199813]
UBC+UBE2G2 complex activates RNF39 [SIGNOR; PMID 34199813]
UBC+UBE2H complex activates RNF39 [SIGNOR; PMID 34199813]
UBC+UBE2I complex activates RNF39 [SIGNOR; PMID 34199813]
UBC+UBE2J1 complex activates RNF39 [SIGNOR; PMID 34199813]
UBC+UBE2J2 complex activates RNF39 [SIGNOR; PMID 34199813]
UBC+UBE2K complex activates RNF39 [SIGNOR; PMID 34199813]
UBC+UBE2L3 complex activates RNF39 [SIGNOR; PMID 34199813]
UBC+UBE2L5 complex activates RNF39 [SIGNOR; PMID 34199813]
UBC+UBE2L6 complex activates RNF39 [SIGNOR; PMID 34199813]
UBC+UBE2M complex activates RNF39 [SIGNOR; PMID 34199813]
UBC+UBE2N complex activates RNF39 [SIGNOR; PMID 34199813]
UBC+UBE2NL complex activates RNF39 [SIGNOR; PMID 34199813]
UBC+UBE2Q1 complex activates RNF39 [SIGNOR; PMID 34199813]
UBC+UBE2Q2 complex activates RNF39 [SIGNOR; PMID 34199813]
UBC+UBE2R2 complex activates RNF39 [SIGNOR; PMID 34199813]
UBC+UBE2S complex activates RNF39 [SIGNOR; PMID 34199813]
UBC+UBE2T complex activates RNF39 [SIGNOR; PMID 34199813]
UBC+UBE2U complex activates RNF39 [SIGNOR; PMID 34199813]
UBC+UBE2V1 complex activates RNF39 [SIGNOR; PMID 34199813]
UBC+UBE2V2 complex activates RNF39 [SIGNOR; PMID 34199813]
UBC+UBE2W complex activates RNF39 [SIGNOR; PMID 34199813]
UBC+UBE2Z complex activates RNF39 [SIGNOR; PMID 34199813]

Intercellular roles and location: intracellular